A KEGG ortholog group

Functional classification:
- KEGG Orthology (KO) > Brite Hierarchies > Protein families: metabolism > Peptidases and inhibitors
- KEGG Orthology (KO) > Brite Hierarchies > Protein families: signaling and cellular processes > G protein-coupled receptors
- Peptidases and inhibitors > Mixed peptidases > Family P2
- G protein-coupled receptors > Adhesion receptor family > Others

Name of this ortholog: adhesion G-protein coupled receptor G4
KEGG ortholog K08455
Symbol: ADGRG4, GPR112

Genes in model organisms:
- Homo sapiens (human): ADGRG4
- Mus musculus (house mouse): Adgrg4
- Rattus norvegicus (rat): Adgrg4
- Danio rerio (zebrafish): adgrg4b, adgrg4a

References:
- Fredriksson R et al. Novel human G protein-coupled receptors with long N-terminals containing GPS domains and Ser/Thr-rich regions. FEBS Lett 531:407-14 (2002) doi:10.1016/S0014-5793(02)03574-3
